AutF, Prenyltransferase (MITE MITE0000470; uniprot UPI0022389DA3, genpept MCW6049891.1)

AutF is a prenyltransferase from the autumnalamide biosynthetic pathway

Reaction 1: prenylation. AutF catalyses prenylation to nitrogen of the guanidinium moiety in arginine to yield autumnalamide A
  CC(C)C[C@@H]1NC(=O)CNC(=O)[C@H]2CCCN2C(=O)[C@H](Cc2ccccc2)NC(=O)[C@@H](CCCNC(=N)N)NC(=O)[C@H](Cc2ccccc2)NC(=O)[C@H](CC(=O)O)NC1=O => CC(C)=CCNC(=N)NCCC[C@H]1NC(=O)[C@H](Cc2ccccc2)NC(=O)[C@H](CC(=O)O)NC(=O)[C@H](CC(C)C)NC(=O)CNC(=O)[C@H]2CCCN2C(=O)[C@H](Cc2ccccc2)NC1=O (AutF prenylates the guanidine moiety in arginine and homoarginine. The enzyme also demonstrates a preference for linear l-Arg containing precursors over cyclic variants of autumnalamide A)
  reaction SMARTS: [#7:1]-[#6:2](=[#7:60])-[#7:3]-[#6:4]-[#6:5]-[#6:6]/[#6@@:7]1-[#6:11](=[#8:59])-[#7:12]-[#6@:13](-[#6:21](=[#8:58])-[#7:22]2-[#6@@:26](-[#6:27](=[#8:57])-[#7:28]-[#6:29]-[#6:30](=[#8:56])-[#7:31]-[#6@@:32](\[#6:52]-[#6:53](-[#6:55])-[#6:54])-[#6:33](=[#8:51])-[#7:34]-[#6@:35](-[#6:40](=[#8:50])-[#7:41]-[#6@@:42](\[#6:43]-[#6:44]3:[#6:49]:[#6:48]:[#6:47]:[#6:46]:[#6:45]:3)-[#6:9](=[#8:10])-[#7:8]-1)\[#6:36]-[#6:37](=[#8:39])-[#8:38])/[#6:25]-[#6:24]-[#6:23]-2)\[#6:14]-[#6:15]1:[#6:20]:[#6:19]:[#6:18]:[#6:17]:[#6:16]:1>>[#6:14]-[#6:15](=[#6:16]-[#6:17]-[#7:1]-[#6:2](=[#7:60])-[#7:3]-[#6:4]-[#6:5]-[#6:6]/[#6@@:7]1-[#6:11](=[#8:59])-[#7:12]-[#6@:13](-[#6:21](=[#8:58])-[#7:22]2-[#6@@:26](-[#6:27](=[#8:57])-[#7:28]-[#6:29]-[#6:30](=[#8:56])-[#7:31]-[#6@@:32](\[#6:52]-[#6:53](-[#6:55])-[#6:54])-[#6:33](=[#8:51])-[#7:34]-[#6@:35](-[#6:40](=[#8:50])-[#7:41]-[#6@@:42](\[#6:43]-[#6:44]3:[#6:45]:[#6:46]:[#6:47]:[#6:48]:[#6:49]:3)-[#6:9](=[#8:10])-[#7:8]-1)\[#6:36]-[#6:37](=[#8:39])-[#8:38])/[#6:25]-[#6:24]-[#6:23]-2)\[#6:14]-[#6:15]1:[#6:16]:[#6:17]:[#6:18]:[#6:19]:[#6:20]:1)-[#6:20]
  evidence: Inference from genomic data and chemical structure, In vitro assay; doi:10.1039/d2cc01799g

References: doi:10.1039/d2cc01799g